Caption: Alginate oligosaccharides contribute to beta-alanine metabolism enrichment pathway in IR29 under salt stress. Red highlights indicate significantly upregulated genes or metabolites with a significant increase in abundance. Used with permission of Kanehisa Laboratories
Paper: Combined transcriptomic and metabolomic analysis of alginate oligosaccharides alleviating salt stress in rice seedlings. You-Wei Du, et al. BMC Plant Biol. 2023;23(2):455. PMC10540332, F8
Pathway figure: Alginate oligosaccharides contribute to beta-alanine metabolism enrichment pathway in IR29 under salt stress
